Selenocysteinyl-tRNA(Sec) biosynthesis in Yersinia pseudotuberculosis serotype IB (strain PB1/+)

Class: Aminoacyl-tRNA biosynthesis

Sub-pathway: L-seryl-tRNA(Sec) from L-serine and tRNA(Sec)
Step 1 of 1: Serine--tRNA ligase, gene serS (YPTS_1505), UniProt B2KA12, EC 6.1.1.11
  tRNA(Ser) + L-serine + ATP = L-seryl-tRNA(Ser) + AMP + diphosphate + H(+) [RHEA:12292]
  tRNA(Sec) + L-serine + ATP = L-seryl-tRNA(Sec) + AMP + diphosphate + H(+) [RHEA:42580]
  Location: Cytoplasm
  Evidence for the pathway: by sequence model

Sub-pathway: selenocysteinyl-tRNA(Sec) from L-seryl-tRNA(Sec) (bacterial route)
Step 1 of 1: L-seryl-tRNA(Sec) selenium transferase, gene selA (YPTS_4154), UniProt B2K7H8, EC 2.9.1.1
  L-seryl-tRNA(Sec) + selenophosphate + H(+) = L-selenocysteinyl-tRNA(Sec) + phosphate [RHEA:22728]
  Cofactors: pyridoxal 5'-phosphate
  Location: Cytoplasm
  Evidence for the pathway: by sequence model
